Organism: Serratia proteamaculans 568
Source: RegPrecise 3
Regulator type: Transcription factor
Regulation mode: activator
Size: 1 genes in 1 operons
Method: comparative genomics reconstruction; positions are relative to the first gene's start codon

Regulated operons:
Operon zntA
  Site: ACTCTGGAGTTGACTCCAGGGT at -69 (score 7.4)
  zntA (Spro_0209): Lead, cadmium, zinc and mercury transporting ATPase (EC 3.6.3.3) (EC 3.6.3.5); Copper-translocating P-type ATPase (EC 3.6.3.4)

Regulon: ZntR regulon
Biological process: Zinc resistance
Effector: Zinc ion, (Zn2+)
Regulator family: MerR
Regulator locus tag: Spro_4517
Regulog: ZntR - Enterobacteriales
